Organism: Homo sapiens

Regulation collected from pathway and interaction resources:
- ASPSCR1 (Tether containing UBX domain for GLUT4) activates [this gene product] [SIGNOR; PMID 23349634]

Intercellular roles and location: intracellular

Target: VCPKMT
Identifier: Q9H867
Protein name: Protein N-lysine methyltransferase METTL21D